Regulon: MocR regulon
Organism: Rhizobium sp. NGR234
Source: RegPrecise 3
Regulator type: Transcription factor
Size: 4 genes in 2 operons
Method: comparative genomics reconstruction; positions are relative to the first gene's start codon
Biological process: Rhizopine catabolism
Effector: rhizopine
Regulator family: LacI
Regulator locus tag: NGR_b17120
Regulog: MocR - Rhizobiales

Regulated operons:
- mocD-mocE-mocF. Site: TTTGAGAGAATATATCATG at -104 (score 5.6). Genes: mocD (NGR_b17110): putative hydrocarbon oxygenase MocD; mocE (NGR_b17100): putative Rieske-like ferredoxin MocE; mocF (NGR_b17090): putative ferredoxin reductase protein MocF.
- mocR. Site: CATGATATATTCTCTCAAA at -74 (score 5.6). Genes: mocR (NGR_b17120): Transcriptional regulator, LacI family.
